EC 2.7.7.23: UDP-N-acetylglucosamine diphosphorylase (BRENDA) (part 7 of 8)
Reaction: UTP + N-acetyl-alpha-D-glucosamine 1-phosphate = diphosphate + UDP-N-acetyl-alpha-D-glucosamine

pH optimum:
- 6.9-7.7 (isoform MP IV); Moniliophthora perniciosa [Santos Jr. 2011]
- 7; Staphylococcus aureus, Bos taurus [Strominger 1959]
- 7-7.5 (isoform MP III); Moniliophthora perniciosa [Santos Jr. 2011]
- 7-9; Escherichia coli [De Luca 1996]
- 7.3-8.3 (isoform MP I); Moniliophthora perniciosa [Santos Jr. 2011]
- 7.4 (assay at); Mycobacterium tuberculosis [Soni 2015]
- 7.4-8.4 (isoform MP II); Moniliophthora perniciosa [Santos Jr. 2011]
- 7.5; Neurospora crassa [Yamamoto 1979]
- 7.5 (assay); Escherichia coli [Honda 2017a]
- 7.5 (assay at); Sulfurisphaera tokodaii, Haemophilus influenzae, Mycobacterium tuberculosis, Trypanosoma brucei, Escherichia coli, Xanthomonas oryzae pv. oryzae [Zhang 2005a, Mochalkin 2008, Zhang 2010, Zhang 2007a, Zhang 2015, Rani 2015, Urbaniak 2013, Wang 2015b, Qi 2015, Honda 2017a, Zhang 2007b, Honda 2017b, Craggs 2018]
- 7.5-8 (both directions); Giardia intestinalis [Bulik 1998]
- 7.5-8.5 (more active with Tris than with phosphate buffer); Saccharomyces cerevisiae [Yamamoto 1976]
- 7.6 (assay at); Mycobacterium tuberculosis, Escherichia coli [Jagtap 2012, Vithani 2014, Sharma 2015, Sharma 2016a, Tran 2013, Sharma 2016b]
- 7.6-8; Arabidopsis thaliana [Yang 2010]
- 8; Ovis aries, Mycobacterium tuberculosis [Pattabiraman 1961, Zhou 2011]
- 8.2; Escherichia coli [Mengin-Lecreulx 1994]
- 8.5; Sulfurisphaera tokodaii [Zhang 2005b]
- 8.5-9 (UTP formation); Sus scrofa [Szumilo 1996]
- 8.6 (assay at); Yersinia pseudotuberculosis [Patin 2015]

pH range:
- 3.3-9; Arabidopsis thaliana [Yang 2010]
- 5-9; Neurospora crassa [Yamamoto 1979]
- 5.5-8.5; Staphylococcus aureus [Strominger 1959]
- 6-10 (pH 6.0: about 50% of maximal activity, pH 10.0: about 60% of maximal activity); Sulfurisphaera tokodaii [Zhang 2005b]
- 7-9.5; Ovis aries [Pattabiraman 1961]

Temperature optimum:
- 28-37 °C (isoform MP IV); Moniliophthora perniciosa [Santos Jr. 2011]
- 30 °C (assay at); Mycobacterium tuberculosis, Escherichia coli [Jagtap 2012, Vithani 2014, Sharma 2015, Sharma 2016a, Sharma 2016b, Craggs 2018]
- 30-36 °C (isoform MP III); Moniliophthora perniciosa [Santos Jr. 2011]
- 30-37 °C; Arabidopsis thaliana [Yang 2010]
- 35 °C; Saccharomyces cerevisiae [Yamamoto 1976]
- 37 °C (assay at); Yersinia pseudotuberculosis, Mycobacterium tuberculosis, Escherichia coli, Xanthomonas oryzae pv. oryzae [Patin 2015, Soni 2015, Rani 2015, Wang 2015b, Tran 2013, Qi 2015, Honda 2017a]
- 37-42 °C; Giardia intestinalis [Bulik 1998]
- 40 °C; Mycobacterium tuberculosis [Zhou 2011]
- 51-68 °C (isoform MP II); Moniliophthora perniciosa [Santos Jr. 2011]
- 52-66 °C (isoform MP I); Moniliophthora perniciosa [Santos Jr. 2011]
- 80 °C (assay at); Sulfurisphaera tokodaii [Zhang 2005a, Zhang 2010, Zhang 2007a, Zhang 2015, Honda 2017a, Zhang 2007b, Honda 2017b]
- 95 °C; Sulfurisphaera tokodaii [Zhang 2005b]

Temperature range:
- 65 °C; Arabidopsis thaliana [Yang 2010]
- 65 °C (inactivation); Escherichia coli [Sharma 2016a]
- 70-100 °C (70°C: about 40% of maximal activity, 100°C: about 80% of maximal activity); Sulfurisphaera tokodaii [Zhang 2005b]

pI:
- 5.64 (sequence calculation); Locusta migratoria [Liu 2013]
- 5.74 (sequence calculation); Locusta migratoria [Liu 2013]
- 6.1 (calculated from amino acid sequence); Bombyx mori [Palaka 2019]
- 9 (calculated); Moniliophthora perniciosa [Santos Jr. 2011]

pH stability:
- 6-7.5 (most stable); Neurospora crassa [Yamamoto 1979]
- 6.5-7.5 (most stable); Sus scrofa [Szumilo 1996]

Thermal stability:
- N-acetyl-D-glucosamine-1-phosphate uridylyltransferase activity of the mutant enzyme deletion mutant lacking the 170-residue C-terminal domain remains in the truncated enzyme after 5 min of heating at 65 °C but is completely removed by treatment over 70°C; Sulfurisphaera tokodaii [Zhang 2005b]
- 40 °C (5 min, 50% of activity lost in the absence of dithiothreitol, 20% of activity lost in presence of dithiothreitol); Neurospora crassa [Yamamoto 1979]
- 80 °C (half-life: 180 min); Sulfurisphaera tokodaii [Zhang 2007a, Zhang 2005b]
- 95 °C (half-life: 60 min); Sulfurisphaera tokodaii [Zhang 2005b]

Stability:
- completely insensitive to millimolar concentrations of thiol reagents; Escherichia coli [Mengin-Lecreulx 1994]
- dithiothreitol increases thermal stability; Saccharomyces cerevisiae, Escherichia coli [Yamamoto 1976, De Luca 1996]
- dithiothreitol stabilizes, activity lost during storage can be recovered by addition of dithiothreitol; Neurospora crassa [Yamamoto 1979]
- labile toward fractionation with ammonium sulfate, inactivation can not be reversed by dialysis; Bos taurus [Strominger 1959]
- more stable toward ammonium sulfate then calf liver enzyme; Staphylococcus aureus [Strominger 1959]
- stable towards ammonium sulfate, unstable in prolonged dialysis; Ovis aries [Pattabiraman 1961]
- substrate binding increases enzyme stability against thermal inactivation; Giardia intestinalis [Mok 2005b]

Storage:
- -20°C, 1 month, 10% loss of activity; Escherichia coli [De Luca 1996]
- -20°C, 1 month, 40% loss of activity; Ovis aries [Pattabiraman 1961]
- -20°C, 20 mM Tris-HCl, pH 7.5, 1 mM EDTA, 1 mM 2-mercaptoethanol, 4 months, 10% loss of activity; Sus scrofa [Szumilo 1996]
- -20°C, 30 mM Tris-HCl, pH 7.5, 20% glycerol, 0.1 mM dithiothreitol, 6 months, stable; Giardia intestinalis [Bulik 1998]
- -20°C, acetone precipitated enzyme, 3 months, no loss of activity; Bos taurus [Strominger 1959]
- -20°C, crude extract, 5-10% loss of activity per day of storage; Bos taurus [Strominger 1959]
- -20°C, extremely unstable; Saccharomyces cerevisiae [Yamamoto 1976]
- -20°C, phosphate buffer, pH 7.5, stable for at least 2 weeks; Neurospora crassa [Yamamoto 1979]
- -20°C, purified enzyme or crude extract, 2 months, 10% loss of activity; Staphylococcus aureus [Strominger 1959]
- -20°C, purified enzyme, 10% loss of activity per week of storage; Bos taurus [Strominger 1959]
- 0°C, 2 weeks, 50% loss of activity; Ovis aries [Pattabiraman 1961]
- 0°C, 20 mM Tris-HCl, pH 7.5, 1 mM EDTA, 1 mM 2-mercaptoethanol, 0.05% NaN3, 5 months, 50% loss of activity; Sus scrofa [Szumilo 1996]
- 25°C, 1 mM dithiothreitol, 1 mM N-acetyl-D-glucosamine 1-phosphate, 20h, 30% loss of activity; Escherichia coli [De Luca 1996]
- 4°C, phosphate buffer, pH 7.4, 0.1 mM dithiothreitol, stable; Saccharomyces cerevisiae [Yamamoto 1976]
- 4°C, phosphate buffer, pH 7.5, 0.01 mM dithiothreitol, stable for at least 2 weeks; Neurospora crassa [Yamamoto 1979]

Organic solvents:
- organic solvents (labile to fractionation with); Staphylococcus aureus [Strominger 1959]

Crystal structure:
- a 1.9 A resolution crystal structure of a synthetic small-molecule inhibitor (4-chloro-N-(3-methoxypropyl)-N-[1-(2-phenylethyl)piperidin-3-yl]benzamide) of GlmU is presented. The determined crystal structure indicate that the inhibitor occupies an allosteric site adjacent to the GlcNAc-1-P substrate-binding region, thus, preventing structural rearrangements that are required for the enzymatic reaction; Haemophilus influenzae [Mochalkin 2008]
- apo GlmU is crystallized at 20 °C using the sitting-drop vapor diffusion methodcrystal structure of a mimic of the Michaelis complex, with glucose 1-phosphate and acetyl-coenzyme A, helps us to propose the residues involved in deprotonation of glucosamine 1-phosphate and the loop movement that likely generates the active site required for glucosamine 1-phosphate to bind; Mycobacterium tuberculosis [Craggs 2018]
- generation of a three-dimensional model, using human GlcNAc1p nucleotidyltransferase complexed with UDP-GlcNAc, PDB code 1JV1; Arabidopsis thaliana [Yang 2010]
- GlmUMtb active site crystal structure analysis, PDB ID 3DJ4, and crystal structure of GlmU with both substrates (i.e., GlcNAc-1-P and UTP) in the presence of metal ions, soaking of GlmUMtb[Apo] crystals in a solution containing GlcNAc-1-P, UTP and MgCl2. the soaking solution consists of 10% PEG 8000, 100 mM HEPES, pH 7.5, 20 mM MgCl2, and 4 mM CoCl2, and substrate 50 mM GlcNAc-1-phosphate, with or without 10 mM UTP, for 4 h at 4°C, X-ray diffraction structure determination and analysis at 2.0 A resolution using molecular replacement with GlmUMtb[Apo] as a search model; Mycobacterium tuberculosis [Jagtap 2013]
- GlmUMtb in complex with substrates/products bound at the acetyltransferase active site, sitting drop vapor diffusion method, mixing of 400 nl of 15 mg/ml protein, 5 mM acetyl-CoA, 5 mM MgCl2, 5 mM UDP-GlcNAc with 400 nl of 18% PEG 3350, 0.1 M Tris-Cl, pH 8.5, and 2% tacsimate, 4-8 days, for enzyme complex with CoA and N-acetylglucosamine-1-phosphate, acetyl-Coa-containing crystals are soaked in 5 mM GlcN-1-P, 5 mM MgCl2, 5 mM UDP-GlcNAc, 5 mM acetyl-CoA, 18% PEG 3350, 0.1 M Tris-Cl, pH 8.5, and 2% tacsimate, or by co-crystallizing the enzyme with 5 mM GlcNAc-1-P, 5 mM MgCl2, 5 mM UDPGlcNAc, and 5 mM CoA under the conditions mentioned for obtaining GlmUMtb(AcCoA) crystals, X-ray diffraction structure determination and analysis at 1.98-2.33 A resolution; Mycobacterium tuberculosis [Jagtap 2012]
- hanging drop vapour diffusion method; Candida albicans [Maruyama 2007]
- hanging drop vapour diffusion method, using 20% PEG 3350, 0.15 M DL-malate pH 7.0; Mycobacterium tuberculosis [Yin 2008]
- homology modeling of structure based on Haemophilus influenzae enzyme, PDB entry 2V0K; Xanthomonas oryzae pv. oryzae [Min 2012]
- in complex with inhibitor 3-[2-(1,3-benzodioxol-5-yl)-2-oxoethyl]-4-bromo-3-hydroxy-5-methyl-1,3-dihydro-2H-indol-2-one. Only the (R)-enantiomer binds, and it is likely that the kinked shape of the molecule is crucial for its shape-complimentarity to the pocket. The benzo[1,3]dioxole moiety is deeply buried, making close contact with Ala397 and Gly232 at the bottom of the cleft. The indolin-2-one sits at the top of the cleft, with the unsubstituted edge exposed to solvent and the methyl and bromide substituents on making contact with Ala239, Met370, Lys371, and Ala367; Trypanosoma brucei brucei [Urbaniak 2013]
- purified enzyme complexed with ATP and N-acetyl-alpha-D-glucosamine 1-phosphate, soaking apo GlmUMtb crystals in soaking solution consisting of 10% PEG 8000, 100 mM HEPES, pH 7.5, 20 mM MgCl2, 4 mM CoCl2, 10 mM ATP, and 10 mM GlcNAc-1-P at 4°C, the ligand-bound crystals are cryoprotected in a cryosolution consisting of 20% ethylene glycol, 15% PEG 8000, 100 mM HEPES, pH 7.5, 20 mM MgCl2, and 4 mM CoCl2, X-ray diffraction structure determination and analysis at 1.98 A resolution; Mycobacterium tuberculosis [Vithani 2014]
- purified recombinant detagged enzyme in complex with inhibitor 1, sitting-drop vapor diffusion method, mixing of 500 nl of 15 mg/ml protein solution wit 500 nl of precipitant solution containing 25% PEG 3350, 0.2 M (NH4)2SO4, 0.1 M Bis-Tris, pH 5.5, 22°C, X-ray diffraction structure determination and analysis at 1.75 A resolution; Trypanosoma brucei [Urbaniak 2013]
- purified recombinant His-tagged enzyme, sitting-drop vapor-diffusion method, mixing of 400 nl of 96.3 mg/ml protein in 25 mM HEPES, pH 7.0, 500 mM NaCl, 5% v/v glycerol, 2 mM DTT, 0.025% w/v azide, with 400 nl of crystallization solution containing 0.2 M lithium sulfate, 0.1 M Bis-Tris, pH 5.5, 25% w/v PEG 3350, 16°C, 1 week, X-ray diffraction structure determination and analysis at 1.8 A resolution, molecular replacement using residues 68-407 of human UAP isoform 1, PDB ID 1jv1, as a search model; Entamoeba histolytica [Edwards 2015]
- recombinant enzyme, hanging drop vapor diffusion method; Streptococcus pneumoniae, Escherichia coli [Sulzenbacher 2001]
- sitting drop vapor diffusion method at 22°C, crystallization of the Y97N protein; Sulfurisphaera tokodaii [Honda 2018]
- sitting-drop vapour-diffusion method; Candida albicans [Maruyama 2006]
- structure-based drug design studies. The molecular recognition of the enzyme with the substrates occurs mainly by hydrogen bonds between ligands and Arg116, Arg383, Gly381, and Lys408 amino acids, and few hydrophobic interactions with Tyr382 and Lys123 residues; Moniliophthora perniciosa [Santos Junior 2013]
- to 1.8 A resolution. UAP exhibits the same three-domain global architecture as other UAPs, it appears to lack three alpha-helices at the N-terminus and contains two amino acids in the allosteric pocket that make it appear more like the human enzyme than that from Trypanosoma brucei; Entamoeba histolytica [Edwards 2015]

Cloning:
- AGX1 and AGX 2 expressed in Escherichia coli as GST fusion protein; Homo sapiens [Wang-Gillam 1998]
- AGX1 expressed in Escherichia coli as GST fusion protein; Homo sapiens [Wang-Gillam 2000]
- expressed as His-tag fusion protein in Escherichia coli M15; Giardia intestinalis [Mok 2005a]
- expressed in Escherichia coli; Neisseria gonorrhoeae, Haemophilus influenzae [Ullrich 1995, Mochalkin 2008]
- expressed in Escherichia coli as GST fusion protein, complementation of Saccharomyces cerevisiae deficiency mutant, all recombinant enzymes found to be active; Homo sapiens, Candida albicans [Mio 1998]
- expressed in Escherichia coli BL21 (DE3) cells; Mycobacterium tuberculosis [Yin 2008]
- expressed in Escherichia coli DH5alpha and BL21 (DE3) cells; Bombyx mori [Palaka 2019]
- expressed in Escherichia coli JM109 cells as a glutathione S-transferase fusion protein; Candida albicans [Maruyama 2007]
- expressed in M15 cells; Streptococcus pneumoniae [Sulzenbacher 2001]
- expression in Escherichia coli; Arabidopsis thaliana, Homo sapiens, Trypanosoma brucei brucei, Sulfurisphaera tokodaii, Escherichia coli [Yang 2010, Urbaniak 2013, Zhang 2007b, Honda 2017b, Sharma 2016b]
- expression in Escherichia coli BL21-Codon Plus (DE3)-RIL cells; Sulfurisphaera tokodaii [Zhang 2005b]
- expression in Escherichia coli, wild-type and truncated enzyme form lacking the 170-residues C-terminal domain; Sulfurisphaera tokodaii [Zhang 2005a]
- expression of mutant enzymes in Escherichia coli; Sulfurisphaera tokodaii [Honda 2018]
- gene CL6EHI_021200, sequence comparisons, recombinant expression of His-tagged enzyme in Escherichia coli BL21(DE3); Entamoeba histolytica [Edwards 2015]
- gene CL6EHI_039830, sequence comparisons, recombinant expression of His-tagged enzyme in Escherichia coli BL21(DE3); Entamoeba histolytica [Edwards 2015]
- gene glmU, DNA and amino acid sequence determination and analysis, sequence comparisons and phylogenetic analysis, recombinant expression of His-tagged enzyme in Escherichia coli strain BL21(DE3); Bombyx mori [Palaka 2019]
- gene glmU, DNA and amino acid sequence determination, analysis, and comparison, functional complementation of the Escherichia coli glmU thermosensitive mutant strain UGS83, recombinant expression of N-terminally His6-tagged enzyme in Escherichia coli strain BL21(DE3); Yersinia pseudotuberculosis [Patin 2015]
- gene glmU, recombinant expression of His-tagged enzyme in Escherichia coli strain BL12(DE3), overexpression of GlmU in Mycobacterium tuberculosis; Mycobacterium tuberculosis [Dziadek 2016]
- gene glmU, recombinant expression of His-tagged enzyme in Escherichia coli strain BL21(DE3); Mycobacterium tuberculosis, Escherichia coli [Rani 2015, Sharma 2016c]
- gene glmU, recombinant expression of His6-tagged enzyme in Escherichia coli strain BL21(DE3); Escherichia coli [Sharma 2015, Sharma 2016a]
- gene glmU, recombinant expression of N-terminally FLAG-tagged enzyme; Mycobacterium tuberculosis [Soni 2015]
- gene LdUAP1, DNA and amino acid sequence determination and analysis, quantitative real-time quantitative PCR expression analysis; Leptinotarsa decemlineata [Shi 2016]
- gene LdUAP2, DNA and amino acid sequence determination and analysis, quantitative real-time quantitative PCR expression analysis; Leptinotarsa decemlineata [Shi 2016]
- gene LmUAP1, DNA and amino acid sequence determination and analysis, sequence comparison and phylogenetic analysis; Locusta migratoria [Liu 2013]
- gene LmUAP2, DNA and amino acid sequence determination and analysis, sequence comparison and phylogenetic analysis; Locusta migratoria [Liu 2013]
- gene mmy, quantitative RT-PCR expression analysis; Drosophila melanogaster [Humphreys 2013]
- gene SPL29, map-based cloning, DNA and amino acid sequence determination and analysis, gene sequence and structure of SPL29, phylogenetic tree, recombinant expression of gene SPL29 and mutant spl29 in callus via Agrobacterium tumefaciens strain EHA105 transfection, recombinant expression fo GST-tagged wild-type and mutant SPL29 in Escherichia coli; Oryza sativa Japonica Group [Wang 2015a]
- gene ST0452, recombinant expression of C-terminally His6-tagged wild-type and mutant enzymes in Escherichia coli strain BL21-Codon Plus(DE3)-RIL; Sulfurisphaera tokodaii [Zhang 2015]
- gene ST0452, recombinant expression of His-tagged wild-type and mutant enzymes in Escherichia coli strain BL21-CodonPlus(DE3)-RIPL, subcloning in Escherichia coli strain JM109; Sulfurisphaera tokodaii [Honda 2017b]
- native and mutant enzymes expressed as His-tag fusion protein in Escherichia coli M15; Giardia intestinalis [Mok 2005b]
- overexpressed in Escherichia coli, His-tag inserted for purification; Escherichia coli [Shao 2002]
- overexpression in host strain; Escherichia coli [Mengin-Lecreulx 1994, De Luca 1996]
- recombinant expression of His-tagged enzyme and of GST-tagged in Escherichia coli strain BL21(DE3); Trypanosoma brucei [Urbaniak 2013]
- recombinant expression of wild-type and mutant enzymes in Escherichia coli strain BL21(DE3); Escherichia coli [Wang 2015b]
- replacement of several amino acids, GST fusion protein; Saccharomyces cerevisiae [Mio 1998]
- truncated and full length enzyme overexpressed in Escherichia coli, His-tag inserted for purification; Escherichia coli [Pompeo 2001]

References:
[Mengin-Lecreulx 1994] Mengin-Lecreulx, D.; van Heijenoort, J. Copurification of glucosamine-1-phosphate acetyltransferase and N-acetylglucosamine-1-phosphate uridyltransferase activities of Escherichia coli: characterization of the glmU gene product as a bifunctional enzyme catalyzing two subsequent steps in the pathway for UDP-N-acetylglucosamine synthesis (1994), J. Bacteriol., 176, 5788-5795.
[Pompeo 2001] Pompeo, F.; Bourne, Y.; Van Heijenoort, J.; Fassy, F.; Mengin-Lecreulx, D. Dissection of the bifunctional Escherichia coli N-acetylglucosamine-1-phosphate uridyltransferase enzyme into autonomously functional domains and evidence that trimerization is absolutely required for glucosamine-1-phosphate acetyltransferase activity and cell growth (2001), J. Biol. Chem., 276, 3833-3839.
[Pattabiraman 1961] Pattabiraman, T.N.; Bachhawat, B.K. Purification of uridine diphosphoacetylglucosamine pyrophosphorylase from sheep brain (1961), Biochim. Biophys. Acta, 50, 129-134.
[Strominger 1959] Strominger, J.L.; Smith, M.S. Uridine diphosphoacetylglucosamine pyrophosphorylase (1959), J. Biol. Chem., 234, 1822-1827.
[Yamamoto 1976] Yamamoto, K.; Kawai, H.; Moriguchi, M.; Tochikura, T. Purification and charcterization of yeast UDP-N-acetylglucosamine pyrophosphorylase (1976), Agric. Biol. Chem., 40, 2275-2281.
[Yamamoto 1979] Yamamoto, K.; Moriguchi, M.; Kawai, H.; Tochikura, T. Purification and some properties of uridine diphosphate N-acetylglucosamine pyrophosphorylase from Neurospora crassa (1979), Can. J. Microbiol., 25, 1381-1386.
[Ullrich 1995] Ullrich, J.; van Putten, J.P. Identification of the gonococcal glmU gene encoding the enzyme N-acetylglucosamine 1-phosphate uridyltransferase involved in the synthesis of UDP-GlcNAc (1995), J. Bacteriol., 177, 6902-6909.
[Szumilo 1996] Szumilo, T.; Zeng, Y.; Pastuszak, I.; Drake, R.; Szumilo, H.; Elbein, A.D. Purification to homogeneity and properties of UDP-GlcNAc (GalNAc) pyrophosphorylase (1996), J. Biol. Chem., 271, 13147-13154.
[De Luca 1996] De Luca, C.; Lansing, M.; Crescenzi, F.; Martini, I.; Shen, G.J.; O'Regan, M.; Wong, C.H. Overexpression, one-step purification and characterization of UDP-glucose dehydrogenase and UDP-N-acetylglucosamine pyrophosphorylase (1996), Bioorg. Med. Chem., 4, 131-141.
[Bulik 1998] Bulik, D.A.; Lindmark, D.G.; Jarroll, E.L. Purification and characterization of UDP-N-acetylglucosamine pyrophosphorylase from encysting Giardia (1998), Mol. Biochem. Parasitol., 95, 135-139.
[Mio 1998] Mio, T.; Yabe, T.; Arisawa, M.; Yamada-Okabe, H. The eukaryotic UDP-N-acetylglucosamine pyrophosphorylases. Gene cloning, protein expression, and catalytic mechanism (1998), J. Biol. Chem., 273, 14392-14397.
[Wang-Gillam 1998] Wang-Gillam, A.; Pastuszak, I.; Elbein, A.D. A 17-amino acid insert changes UDP-N-acetylhexosamine pyrophosphorylase specificity from UDP-GalNAc to UDP-GlcNAc (1998), J. Biol. Chem., 273, 27055-27057.
[Wang-Gillam 2000] Wang-Gillam, A.; Pastuszak, I.; Stewart, M.; Drake, R.R.; Elbein, A.D. Identification and modification of the uridine-binding site of the UDP-GalNAc (GlcNAc) pyrophosphorylase (2000), J. Biol. Chem., 275, 1433-1438.
[Sulzenbacher 2001] Sulzenbacher, G.; Gal, L.; Peneff, C.; Fassy, F.; Bourne, Y. Crystal structure of Streptococcus pneumoniae N-acetylglucosamine-1-phosphate uridyltransferase bound to acetyl-coenzyme A reveals a novel active site architecture (2001), J. Biol. Chem., 276, 11844-11851.
[Shao 2002] Shao, J.; Zhang, J.; Nahalka, J.; Wang, P.G. Biocatalytic synthesis of uridine 5'-diphosphate N-acetylglucosamine by multiple enzymes co-immobilized on agarose beads (2002), Chem. Commun. (Camb.), 2002, 2586-2587.
[Mok 2005a] Mok, M.T.; Tay, E.; Sekyere, E.; Glenn, W.K.; Bagnara, A.S.; Edwards, M.R. Giardia intestinalis: molecular characterization of UDP-N-acetylglucosamine pyrophosphorylase (2005), Gene, 357, 73-82.
[Mok 2005b] Mok, M.T.; Edwards, M.R. Kinetic and physical characterization of the inducible UDP-N-acetylglucosamine pyrophosphorylase from Giardia intestinalis (2005), J. Biol. Chem., 280, 39363-39372.
[Zhang 2005a] Zhang, Z.; Tsujimura, M.; Akutsu, J.; Sasaki, M.; Tajima, H.; Kawarabayasi, Y. Identification of an extremely thermostable enzyme with dual sugar-1-phosphate nucleotidylyltransferase activities from an acidothermophilic archaeon, Sulfolobus tokodaii strain 7 (2005), J. Biol. Chem., 280, 9698-9705.
[Maruyama 2006] Maruyama, D.; Nishitani, Y.; Nonaka, T.; Kita, A.; Fukami, T.A.; Mio, T.; Yamada-Okabe, H.; Yamada-Okabe, T.; Miki, K. Purification, crystallization and preliminary X-ray diffraction studies of UDP-N-acetylglucosamine pyrophosphorylase from Candida albicans (2006), Acta Crystallogr. Sect. F, 62, 1206-1208.
[Maruyama 2007] Maruyama, D.; Nishitani, Y.; Nonaka, T.; Kita, A.; Fukami, T.A.; Mio, T.; Yamada-Okabe, H.; Yamada-Okabe, T.; Miki, K. Crystal structure of uridine-diphospho-N-acetylglucosamine pyrophosphorylase from Candida albicans and catalytic reaction mechanism (2007), J. Biol. Chem., 282, 17221-17230.
[Yin 2008] Yin, J.; Garen, C.R.; Cherney, M.M.; Cherney, L.T.; James, M.N. Expression, purification and preliminary crystallographic analysis of N-acetylglucosamine-1-phosphate uridylyltransferase from Mycobacterium tuberculosis (2008), Acta Crystallogr. Sect. F, F64, 805-808.
[Mochalkin 2008] Mochalkin, I.; Lightle, S.; Narasimhan, L.; Bornemeier, D.; Melnick, M.; Vanderroest, S.; McDowell, L. Structure of a small-molecule inhibitor complexed with GlmU from Haemophilus influenzae reveals an allosteric binding site (2008), Protein Sci., 17, 577-582.
[Zhou 2011] Zhou, Y.; Xin, Y.; Sha, S.; Ma, Y. Kinetic properties of Mycobacterium tuberculosis bifunctional GlmU (2011), Arch. Microbiol., 193, 751-757.
[Min 2012] Min, J.; Lin, D.; Zhang, Q.; Zhang, J.; Yu, Z. Structure-based virtual screening of novel inhibitors of the uridyltransferase activity of Xanthomonas oryzae pv. oryzae GlmU (2012), Eur. J. Med. Chem., 53, 150-158.
[Jagtap 2012] Jagtap, P.K.; Soni, V.; Vithani, N.; Jhingan, G.D.; Bais, V.S.; Nandicoori, V.K.; Prakash, B. Substrate bound crystal structures reveal features unique to Mycobacterium tuberculosis N-acetyl-glucosamine-1-phosphate uridyltransferase and a catalytic mechanism for acetyltransfer (2012), J. Biol. Chem., 287, 39524-39537.
[Yang 2010] Yang, T.; Echols, M.; Martin, A.; Bar-Peled, M. Identification and characterization of a strict and a promiscuous N-acetylglucosamine-1-P uridylyltransferase in Arabidopsis (2010), Biochem. J., 430, 275-284.
[Santos Junior 2013] Santos Junior, M.; de Assis, S.; Goes-Neto, A.; Duarte, A.; Alves, R.; Comar, M.; Taranto, A. Structure-based drug design studies of UDP-N-acetylglucosamine pyrophosphosrylase, a key enzyme for the control of witches broom disease (2013), Chem. Cent. J., 7, 48.
[Santos Jr. 2011] Santos Jr., M.; Goncalves, P.; Taranto, A.; Koblitz, M.; Goes-Neto, A.; Pirovani, C.; Cascardo, J.; Da Cruz, S.; Zingali, R.; Pereira, G.; Dias, C.; De Assis, S. Purification, characterization and structural determination of UDP-N-acetylglucosamine pyrophosphorylase produced by Moniliophthora perniciosa (2011), J. Braz. Chem. Soc., 22, 1015-1023.
[Zhang 2010] Zhang, Z.; Akutsu, J.; Kawarabayasi, Y. Identification of novel acetyltransferase activity on the thermostable protein ST0452 from Sulfolobus tokodaii strain 7 (2010), J. Bacteriol., 192, 3287-3293.
[Zhang 2007a] Zhang, Z.; Akutsu, J.; Tsujimura, M.; Kawarabayasi, Y. Increasing in archaeal GlcNAc-1-P uridyltransferase activity by targeted mutagenesis while retaining its extreme thermostability (2007), J. Biochem., 141, 553-562.
[Zhang 2015] Zhang, Z.; Shimizu, Y.; Kawarabayasi, Y.; Extremophiles 19, 417-427 (2015) Characterization of the amino acid residues mediating the unique amino-sugar-1-phosphate acetyltransferase activity of the archaeal ST0452 protein
[Vithani 2014] Vithani, N.; Bais, V.; Prakash, B. GlmU (N-acetylglucosamine-1-phosphate uridyltransferase) bound to three magnesium ions and ATP at the active site (2014), Acta Crystallogr. Sect. F, 70, 703-708.
[Sharma 2015] Sharma, R.; Rani, C.; Mehra, R.; Nargotra, A.; Chib, R.; Rajput, V.; Kumar, S.; Singh, S.; Sharma, P.; Khan, I. Identification and characterization of novel small molecule inhibitors of the acetyltransferase activity of Escherichia coli N-acetylglucosamine-1-phosphate-uridyltransferase/glucosamine-1-phosphate-acetyltransferase (GlmU) (2015), Appl. Microbiol. Biotechnol., 100, 3071-3085.
[Patin 2015] Patin, D.; Bayliss, M.; Mengin-Lecreulx, D.; Oyston, P.; Blanot, D. Purification and biochemical characterisation of GlmU from Yersinia pestis (2015), Arch. Microbiol., 197, 371-378.
[Sharma 2016a] Sharma, R.; Lambu, M.R.; Jamwal, U.; Rani, C.; Chib, R.; Wazir, P.; Mukherjee, D.; Chaubey, A.; Khan, I.A. Escherichia coli N-acetylglucosamine-1-phosphate-uridyltransferase/glucosamine-1-phosphate-acetyltransferase (GlmU) inhibitory activity of terreic acid isolated from Aspergillus terreus (2016), J. Biomol. Screen., 21, 342-353.
[Dziadek 2016] Dziadek, B.; Brzostek, A.; Grzybowski, M.; Fol, M.; Krupa, A.; Kryczka, J.; Plocinski, P.; Kurdowska, A.; Dziadek, J. Mycobacterium tuberculosis AtsG (Rv0296c), GlmU (Rv1018c) and SahH (Rv3248c) proteins function as the human IL-8-binding effectors and contribute to pathogen entry into human neutrophils (2016), PLoS ONE, 11, e0148030.
[Soni 2015] Soni, V.; Upadhayay, S.; Suryadevara, P.; Samla, G.; Singh, A.; Yogeeswari, P.; Sriram, D.; Nandicoori, V.K. Depletion of M. tuberculosis GlmU from infected murine lungs effects the clearance of the pathogen (2015), PLoS Pathog., 11, e1005235.
[Rani 2015] Rani, C.; Mehra, R.; Sharma, R.; Chib, R.; Wazir, P.; Nargotra, A.; Khan, I.A. High-throughput screen identifies small molecule inhibitors targeting acetyltransferase activity of Mycobacterium tuberculosis GlmU (2015), Tuberculosis, 95, 664-677.
[Urbaniak 2013] Urbaniak, M.D.; Collie, I.T.; Fang, W.; Aristotelous, T.; Eskilsson, S.; Raimi, O.G.; Harrison, J.; Navratilova, I.H.; Frearson, J.A.; van Aalten, D.M.; Ferguson, M.A. A novel allosteric inhibitor of the uridine diphosphate N-acetylglucosamine pyrophosphorylase from Trypanosoma brucei (2013), ACS Chem. Biol., 8, 1981-1987.
[Edwards 2015] Edwards, T.; Gardberg, A.; Phan, I.; Zhang, Y.; Staker, B.; Myler, P.; Lorimer, D. Structure of uridine diphosphate N-acetylglucosamine pyrophosphorylase from Entamoeba histolytica (2015), Acta Crystallogr. Sect. F, 71, 560-565.
[Humphreys 2013] Humphreys, G.B.; Jud, M.C.; Monroe, K.M.; Kimball, S.S.; Higley, M.; Shipley, D.; Vrablik, M.C.; Bates, K.L.; Letsou, A. Mummy, A UDP-N-acetylglucosamine pyrophosphorylase, modulates DPP signaling in the embryonic epidermis of Drosophila (2013), Dev. Biol., 381, 434-445.
[Shi 2016] Shi, J.F.; Fu, J.; Mu, L.L.; Guo, W.C.; Li, G.Q. Two Leptinotarsa uridine diphosphate N-acetylglucosamine pyrophosphorylases are specialized for chitin synthesis in larval epidermal cuticle and midgut peritrophic matrix (2016), Insect Biochem. Mol. Biol., 68, 1-12.
[Wang 2015a] Wang, Z.; Wang, Y.; Hong, X.; Hu, D.; Liu, C.; Yang, J.; Li, Y.; Huang, Y.; Feng, Y.; Gong, H.; Li, Y.; Fang, G.; Tang, H.; Li, Y. Functional inactivation of UDP-N-acetylglucosamine pyrophosphorylase 1 (UAP1) induces early leaf senescence and defence responses in rice (2015), J. Exp. Bot., 66, 973-987.
[Liu 2013] Liu, X.; Li, F.; Li, D.; Ma, E.; Zhang, W.; Zhu, K.Y.; Zhang, J. Molecular and functional analysis of UDP-N-acetylglucosamine pyrophosphorylases from the migratory locust, Locusta migratoria (2013), PLoS ONE, 8, e71970.
[Wang 2015b] Wang, S.; Fu, X.; Liu, Y.; Liu, X.W.; Wang, L.; Fang, J.; Wang, P.G. Probing the roles of conserved residues in uridyltransferase domain ofEscherichia coli K12 GlmU by site-directed mutagenesis (2015), Carbohydr. Res., 413, 70-74.
[Jagtap 2013] Jagtap, P.K.; Verma, S.K.; Vithani, N.; Bais, V.S.; Prakash, B. Crystal structures identify an atypical two-metal-ion mechanism for uridyltransfer in GlmU: its significance to sugar nucleotidyl transferases (2013), J. Mol. Biol., 425, 1745-1759.
[Tran 2013] Tran, A.T.; Wen, D.; West, N.P.; Baker, E.N.; Britton, W.J.; Payne, R.J. Inhibition studies on Mycobacterium tuberculosis N-acetylglucosamine-1-phosphate uridyltransferase (GlmU) (2013), Org. Biomol. Chem., 11, 8113-8126.
[Qi 2015] Qi, X.; Deng, W.; Gao, M.; Mao, B.; Xu, S.; Chen, C.; Zhang, Q. Novel lead compound optimization and synthesized based on the target structure of Xanthomonas oryzae pv. oryzae GlmU (2015), Pestic. Biochem. Physiol., 122, 22-28.
[Honda 2017a] Honda, Y.; Zang, Q.; Shimizu, Y.; Dadashipour, M.; Zhang, Z.; Kawarabayasi, Y. Increasing the thermostable sugar-1-phosphate nucleotidylyltransferase activities of the archaeal ST0452 protein through site saturation mutagenesis of the 97th amino acid position (2017), Appl. Environ. Microbiol., 83, e02291 .
[Honda 2018] Honda, Y.; Nakano, S.; Ito, S.; Dadashipour, M.; Zhang, Z.; Kawarabayasi, Y. Improvement of ST0452 N-acetylglucosamine-1-phosphate uridyltransferase activity by the cooperative effect of two single mutations identified through structure-based protein engineering (2018), Appl. Environ. Microbiol., 84, e002213-18 .
[Zhang 2007b] Zhang, Z.; Akutsu, J.; Tsujimura, M.; Kawarabayasi, Y. Increasing in archaeal GlcNAc-1-P uridyltransferase activity by targeted mutagenesis while retaining its extreme thermostability (2007), J. Biochem., 141, 553-562 .
[Zhang 2005b] Zhang, Z.; Tsujimura, M.; Akutsu, J.; Sasaki, M.; Tajima, H.; Kawarabayasi, Y. Identification of an extremely thermostable enzyme with dual sugar-1-phosphate nucleotidylyltransferase activities from an acidothermophilic archaeon, Sulfolobus tokodaii strain 7 (2005), J. Biol. Chem., 280, 9698-9705 .
[Honda 2017b] Honda, Y.; Zang, Q.; Shimizu, Y.; Dadashipour, M.; Zhang, Z.; Kawarabayasi, Y. Increasing the thermostable sugar-1-phosphate nucleotidylyltransferase activities of the archaeal ST0452 protein through site saturation mutagenesis of the 97th amino acid position (2017), Appl. Environ. Microbiol., 83, e02291-16 .
[Sharma 2016b] Sharma, R.; Rani, C.; Mehra, R.; Nargotra, A.; Chib, R.; Rajput, V.; Kumar, S.; Singh, S.; Sharma, P.; Khan, I. Identification and characterization of novel small molecule inhibitors of the acetyltransferase activity of Escherichia coli N-acetylglucosamine-1-phosphate-uridyltransferase/glucosamine-1-phosphate-acetyltransferase (GlmU) (2016), Appl. Microbiol. Biotechnol., 100, 3071-3085 .
[Craggs 2018] Craggs, P.D.; Mouilleron, S.; Rejzek, M.; de Chiara, C.; Young, R.J.; Field, R.A.; Argyrou, A.; de Carvalho, L.P.S. The Mechanism of acetyl transfer catalyzed by Mycobacterium tuberculosis GlmU (2018), Biochemistry, 57, 3387-3401 .
[Palaka 2019] Palaka, B.K.; Velmurugan Ilavarasi, A.; Sapam, T.D.; Kotapati, K.V.; Nallala, V.S.; Khan, M.B.; Ampasala, D.R. Molecular cloning, gene expression analysis, and in silico characterization of UDP-N-acetylglucosamine pyrophosphorylase from Bombyx mori (2019), Biotechnol. Appl. Biochem., 66, 880-899 .
[Sharma 2016c] Sharma, R.; Lambu, M.R.; Jamwal, U.; Rani, C.; Chib, R.; Wazir, P.; Mukherjee, D.; Chaubey, A.; Khan, I.A. Escherichia coli N-acetylglucosamine-1-phosphate-uridyltransferase/glucosamine-1-phosphate-acetyltransferase (GlmU) inhibitory activity of terreic acid isolated from Aspergillus terreus (2016), J. Biomol. Screen., 21, 342-353 .